Pathway: farnesyl diphosphate biosynthesis
Organism: Bos taurus (Bovine)

Class: Isoprenoid biosynthesis

Sub-pathway: farnesyl diphosphate from geranyl diphosphate and isopentenyl diphosphate
Step 1 of 1: Farnesyl pyrophosphate synthase, gene FDPS, UniProt Q8WMY2, EC 2.5.1.10, 2.5.1.1
  isopentenyl diphosphate + dimethylallyl diphosphate = (2E)-geranyl diphosphate + diphosphate [RHEA:22408]
  isopentenyl diphosphate + (2E)-geranyl diphosphate = (2E,6E)-farnesyl diphosphate + diphosphate [RHEA:19361]
  Cofactors: Mg(2+)
  Regulation: Inactivated by interferon-induced RSAD2. This inactivation may result of disruption of lipid rafts at the plasma membrane, and thus have an antiviral effect since many enveloped viruses need lipid rafts to bud efficiently out of the cell (By similarity).
  Location: Cytoplasm
  Function: Key enzyme in isoprenoid biosynthesis which catalyzes the formation of farnesyl diphosphate (FPP), a precursor for several classes of essential metabolites including sterols, dolichols, carotenoids, and ubiquinones. FPP also serves as substrate for protein farnesylation and geranylgeranylation. Catalyzes the sequential condensation of isopentenyl pyrophosphate with the allylic pyrophosphates, dimethylallyl pyrophosphate, and then with the resultant geranylpyrophosphate to the ultimate product farnesyl pyrophosphate (By similarity).
Step 1 of 1: Geranylgeranyl pyrophosphate synthase, gene GGPS1, UniProt P56966, EC 2.5.1.-, 2.5.1.1, 2.5.1.29, 2.5.1.10
  isopentenyl diphosphate + dimethylallyl diphosphate = (2E)-geranyl diphosphate + diphosphate [RHEA:22408]
  isopentenyl diphosphate + (2E)-geranyl diphosphate = (2E,6E)-farnesyl diphosphate + diphosphate [RHEA:19361]
  isopentenyl diphosphate + (2E,6E)-farnesyl diphosphate = (2E,6E,10E)-geranylgeranyl diphosphate + diphosphate [RHEA:17653]
  Cofactors: Mg(2+)
  Location: Cytoplasm. Cytoplasm, perinuclear region. Cytoplasm, myofibril, sarcomere, Z line
